MNXR146197: quercetin:oxygen 2,3-oxidoreductase (decyclizing)

Reaction: H(+) (MNXM1) + quercetin (MNXM620) + O2 (MNXM735438) = 2-(3,4-dihydroxybenzoyloxy)-4,6-dihydroxybenzoate (MNXM3442) + carbon monoxide(1+) (MNXM726638)
Mass and charge balanced.
Compounds:
- H(+) (MNXM1; mnx:PROTON), H, charge 1, SMILES [H+]
- quercetin (MNXM620; chebi:57694), C15H9O7, charge -1, SMILES O=C1C(O)=C(C2=CC(O)=C(O)C=C2)OC2=C1C(O)=CC([O-])=C2
- O2 (MNXM735438; chebi:15379), O2, charge 0, SMILES O=O
- 2-(3,4-dihydroxybenzoyloxy)-4,6-dihydroxybenzoate (MNXM3442; chebi:57628), C14H9O8, charge -1, SMILES O=C([O-])C1=C(OC(=O)C2=CC(O)=C(O)C=C2)C=C(O)C=C1O
- carbon monoxide(1+) (MNXM726638; chebi:58072), CHO, charge 1, SMILES [H]C#[O+]
EC numbers: 1.13.11.24 (quercetin 2,3-dioxygenase)

The same reaction in each source database:
- ModelSEED rxn01555 (quercetin:oxygen 2,3-oxidoreductase (decyclizing); R02156; flavonol 2,4-oxygenase; quercetin 2,3-dioxygenase; quercetinase): O2 + H+ + Quercetin = CO + 2-Protocatechoylphloroglucinolcarboxylate
- ModelSEED rxn20658 (flavonol 2,4-oxygenase; QUERCETIN-23-DIOXYGENASE-RXN.e; quercetin 2,3-dioxygenase; quercetin:oxygen 2,3-oxidoreductase (decyclizing); quercetinase): O2 + H+ + Quercetin = CO + 2-Protocatechoylphloroglucinolcarboxylate
